Escherichia coli serotype O:117 O antigen biosynthesis

Organisms with evidence: Bacillus subtilis subsp. subtilis str. 168, Escherichia coli str. K-12 substr. MG1655, Staphylococcus aureus, Bacillus spizizenii str. W23, Escherichia coli, Escherichia coli O157:H7, Escherichia coli O104
Source: MetaCyc
The source copy stores no step order; order and directions below are inferred from shared metabolites.

Identifier: PWY-8220
Pathway class: O-Antigen Biosynthesis
Expected taxonomic range: Gammaproteobacteria

Reaction steps:
1. UDP-N-acetyl-α-D-glucosamine + di-trans,octa-cis-undecaprenyl phosphate => N-acetyl-α-D-glucosaminyldiphospho-ditrans,octacis-undecaprenol + UMP (EC 2.7.8.33; GLCNACPTRANS-RXN)
   enzyme: UDP-N-acetylglucosamine—undecaprenyl-phosphate N-acetylglucosaminephosphotransferase [Bacillus subtilis], encoded by tagO (BSU35530); inhibited by a tunicamycin; located in plasma membrane (sensu Gram-positive Bacteria)
   enzyme: UDP-N-acetylglucosamine—undecaprenyl-phosphate N-acetylglucosaminephosphotransferase [Escherichia coli], encoded by rfe (b3784); cofactors: Mg2+; activated by CHAPS; inhibited by a tunicamycin; located in inner membrane (sensu Gram-negative Bacteria), cell wall (sensu Gram-negative Bacteria)
   enzyme: UDP-N-acetylglucosamine—undecaprenyl-phosphate N-acetylglucosaminephosphotransferase [Staphylococcus aureus], encoded by tarO (X5EH87); inhibited by a tunicamycin
   enzyme: undecaprenyl-phosphate N-acetylglucosaminyl 1-phosphate transferase [Bacillus subtilis], encoded by tarO (Q3V4K4); inhibited by a tunicamycin
   enzyme: UDP-N-acetylglucosamine—undecaprenyl-phosphate N-acetylglucosaminephosphotransferase, gene not recorded
   enzyme: UDP-N-acetylglucosamine-undecaprenyl-phosphate N-acetylglucosaminephosphotransferase [Escherichia coli], encoded by wecA
2. N-acetyl-α-D-glucosaminyldiphospho-ditrans,octacis-undecaprenol => N-acetyl-α-D-galactosaminyldiphospho-ditrans,octacis-undecaprenol (EC 5.1.3.26; RXN-14572)
   enzyme: N-acetyl-α-D-glucosaminyl-diphospho-ditrans,octacis-undecaprenol 4-epimerase [Escherichia coli], encoded by gnu (Q4KXC7), gnu (Z3206)
3. UDP-α-D-galactose + N-acetyl-α-D-galactosaminyldiphospho-ditrans,octacis-undecaprenol => β-D-galactosyl-(1→3)-N-acetyl-α-D-galactosaminyl-diphospho-ditrans,octacis-undecaprenol + UDP + H+ (EC 2.4.1.M15; RXN-15659)
   enzyme: undecaprenyldiphospho-N-acetylgalactosamine 3-β-galactosyltransferase [Escherichia coli O104], encoded by wbwC (Q93NP5); cofactors: Mn2+
4. UDP-α-D-glucose + β-D-galactosyl-(1→3)-N-acetyl-α-D-galactosaminyl-diphospho-ditrans,octacis-undecaprenol => UDP + alpha-D-Glcl-(1->4)-beta-D-Gal-(1->3)-alpha-D-GalNAc-diphospho-ditrans,octacis-undecaprenol + H+ (EC 2.4.1.-; RXN-22130)
   enzyme: UDP-Glc:beta-D-Gal-(1,3)-alpha-D-GalNAc-PP-Und alpha-(1,4)-glucosylransferase, gene not recorded
5. dTDP-β-L-rhamnose + alpha-D-Glcl-(1->4)-beta-D-Gal-(1->3)-alpha-D-GalNAc-diphospho-ditrans,octacis-undecaprenol => alpha-L-Rha-(1->4)-alpha-D-Glc-(1->4)-beta-D-Gal-(1->3)-GalNAc-PP-Und + dTDP + H+ (EC 2.4.1.-; RXN-22131)
   enzyme: dTDP-L-rhamnose:alpha-D-Glc-(1,4)-beta-D-Gal-(1,3)-GalNAc-PP-Und alpha-(1,4)-rhamnosyltransferase, gene not recorded
6. UDP-N-acetyl-α-D-galactosamine + alpha-L-Rha-(1->4)-alpha-D-Glc-(1->4)-beta-D-Gal-(1->3)-GalNAc-PP-Und => UDP + beta-D-GalNAc-(1->3)-alpha-L-Rha-(1->4)-alpha-D-Glc-(1->4)-beta-D-Gal-(1->3)-GalNAc-PP-Und + H+ (EC 2.4.1.-; RXN-22132)
   enzyme: UDP-GalNAc:alpha-L-Rha-(1,4)-alpha-D-Glc-(1,4)-beta-D-Gal-(1,3)-GalNAc-PP-Und beta-(1,3)-GalNAc-transferase, gene not recorded
7. beta-D-GalNAc-(1->3)-alpha-L-Rha-(1->4)-alpha-D-Glc-(1->4)-beta-D-Gal-(1->3)-GalNAc-PP-Und + H+ [out] => beta-D-GalNAc-(1->3)-alpha-L-Rha-(1->4)-alpha-D-Glc-(1->4)-beta-D-Gal-(1->3)-GalNAc-PP-Und [out] + H+ (RXN-22133)
   enzyme: Escherichia coli O:117 antigen repeat unit flippase, gene not recorded
8. 2 beta-D-GalNAc-(1->3)-alpha-L-Rha-(1->4)-alpha-D-Glc-(1->4)-beta-D-Gal-(1->3)-GalNAc-PP-Und => Escherichia coli serotype O:117 O antigen + di-trans,octa-cis-undecaprenyl diphosphate + H+ (EC 2.4.99.-; RXN-22134)
   enzyme: Escherichia coli O:117 antigen polymerase, gene not recorded
   follows step 6

Genes (6): tagO, rfe, tarO, wecA, gnu, wbwC
